Protoporphyrin-IX biosynthesis in Rubrobacter xylanophilus (strain DSM 9941 / JCM 11954 / NBRC 16129 / PRD-1)

Class: Porphyrin-containing compound metabolism

Sub-pathway: 5-aminolevulinate from L-glutamyl-tRNA(Glu)
Step 1 of 2: Glutamyl-tRNA reductase, gene hemA (Rxyl_1979), UniProt Q1AUK2, EC 1.2.1.70
  (S)-4-amino-5-oxopentanoate + tRNA(Glu) + NADP(+) = L-glutamyl-tRNA(Glu) + NADPH + H(+) [RHEA:12344]
  Function: Catalyzes the NADPH-dependent reduction of glutamyl-tRNA(Glu) to glutamate 1-semialdehyde (GSA).
  Evidence for the pathway: by sequence model
Step 2 of 2: Glutamate-1-semialdehyde 2,1-aminomutase, gene hemL (Rxyl_1975), UniProt Q1AUK6, EC 5.4.3.8
  (S)-4-amino-5-oxopentanoate = 5-aminolevulinate [RHEA:14265]
  Cofactors: pyridoxal 5'-phosphate
  Location: Cytoplasm
  Evidence for the pathway: by sequence model

Sub-pathway: coproporphyrinogen-III from 5-aminolevulinate
Step 2 of 4: Porphobilinogen deaminase, gene hemC (Rxyl_1978), UniProt Q1AUK3, EC 2.5.1.61
  4 porphobilinogen + H2O = hydroxymethylbilane + 4 NH4(+) [RHEA:13185]
  Cofactors: dipyrromethane
  Evidence for the pathway: by sequence model
